RHEA:28470: pyridoxine(in) = pyridoxine(out)

Left side:
- pyridoxine (inside): CHEBI:16709; formula C8H11NO3, charge 0; SMILES Cc1ncc(CO)c(CO)c1O
Right side:
- pyridoxine (outside): CHEBI:16709; formula C8H11NO3, charge 0; SMILES Cc1ncc(CO)c(CO)c1O
Reaction SMILES (left to right): CC1=C(O)C(CO)=C(CO)C=N1>>CC1=C(O)C(CO)=C(CO)C=N1
Status: approved, transport across a membrane, chemically balanced.
Cross-references: EcoCyc TRANS-RXN0-205; MetaCyc TRANS-RXN0-205
